Pathway: (S)-allantoin degradation
Organism: Escherichia coli O81 (strain ED1a)

Class: Nitrogen metabolism

Member: Ureidoglycolate lyase, gene allA (ECED1_0526), UniProt B7MQL7, EC 4.3.2.3
  (S)-ureidoglycolate = urea + glyoxylate [RHEA:11304]
  Cofactors: Ni(2+)
  Function: Catalyzes the catabolism of the allantoin degradation intermediate (S)-ureidoglycolate, generating urea and glyoxylate. Involved in the anaerobic utilization of allantoin as sole nitrogen source. Reinforces the induction of genes involved in the degradation of allantoin and glyoxylate by producing glyoxylate.
  Evidence for the pathway: by sequence model

Sub-pathway: allantoate from (S)-allantoin
Step 1 of 1: Allantoinase, gene allB (ECED1_0531), UniProt B7MQM2, EC 3.5.2.5
  (S)-allantoin + H2O = allantoate + H(+) [RHEA:17029]
  Cofactors: Zn(2+)
  Evidence for the pathway: by sequence model
